Retinol metabolism in Canis lupus familiaris (Dog) (Canis familiaris)

Class: Cofactor metabolism

Member: Cytochrome P450 1A1, gene CYP1A1, UniProt P56590, EC 1.14.14.1, 4.2.1.152
  an alcohol + oxidized [NADPH--hemoprotein reductase] + H2O + H(+) => an organic molecule + reduced [NADPH--hemoprotein reductase] + O2 [RHEA:17149]
  estrone + reduced [NADPH--hemoprotein reductase] + O2 => 2-hydroxyestrone + oxidized [NADPH--hemoprotein reductase] + H2O + H(+) [RHEA:47208]
  estrone + reduced [NADPH--hemoprotein reductase] + O2 => 4-hydroxyestrone + oxidized [NADPH--hemoprotein reductase] + H2O + H(+) [RHEA:47292]
  estrone + reduced [NADPH--hemoprotein reductase] + O2 => 6alpha-hydroxyestrone + oxidized [NADPH--hemoprotein reductase] + H2O + H(+) [RHEA:47308]
  estrone + reduced [NADPH--hemoprotein reductase] + O2 => 15alpha-hydroxyestrone + oxidized [NADPH--hemoprotein reductase] + H2O + H(+) [RHEA:47312]
  estrone + reduced [NADPH--hemoprotein reductase] + O2 => 16alpha-hydroxyestrone + oxidized [NADPH--hemoprotein reductase] + H2O + H(+) [RHEA:47204]
  17beta-estradiol + reduced [NADPH--hemoprotein reductase] + O2 => 2-hydroxy-17beta-estradiol + oxidized [NADPH--hemoprotein reductase] + H2O + H(+) [RHEA:47212]
  17beta-estradiol + reduced [NADPH--hemoprotein reductase] + O2 => 4-hydroxy-17beta-estradiol + oxidized [NADPH--hemoprotein reductase] + H2O + H(+) [RHEA:47280]
  17beta-estradiol + reduced [NADPH--hemoprotein reductase] + O2 => 6alpha-hydroxy-17beta-estradiol + oxidized [NADPH--hemoprotein reductase] + H2O + H(+) [RHEA:47284]
  17beta-estradiol + reduced [NADPH--hemoprotein reductase] + O2 => 7alpha-hydroxy-17beta-estradiol + oxidized [NADPH--hemoprotein reductase] + H2O + H(+) [RHEA:47288]
  17beta-estradiol + reduced [NADPH--hemoprotein reductase] + O2 => 15alpha-hydroxy-17beta-estradiol + oxidized [NADPH--hemoprotein reductase] + H2O + H(+) [RHEA:47276]
  (5Z,8Z,11Z)-eicosatrienoate + reduced [NADPH--hemoprotein reductase] + O2 => 19-hydroxy-(5Z,8Z,11Z)-eicosatrienoate + oxidized [NADPH--hemoprotein reductase] + H2O + H(+) [RHEA:50076]
  (5Z,8Z,11Z,14Z)-eicosatetraenoate + reduced [NADPH--hemoprotein reductase] + O2 => 16-hydroxy-(5Z,8Z,11Z,14Z)-eicosatetraenoate + oxidized [NADPH--hemoprotein reductase] + H2O + H(+) [RHEA:49972]
  (5Z,8Z,11Z,14Z)-eicosatetraenoate + reduced [NADPH--hemoprotein reductase] + O2 => 17-hydroxy-(5Z,8Z,11Z,14Z)-eicosatetraenoate + oxidized [NADPH--hemoprotein reductase] + H2O + H(+) [RHEA:49968]
  (5Z,8Z,11Z,14Z)-eicosatetraenoate + reduced [NADPH--hemoprotein reductase] + O2 => 18-hydroxy-(5Z,8Z,11Z,14Z)-eicosatetraenoate + oxidized [NADPH--hemoprotein reductase] + H2O + H(+) [RHEA:39811]
  (5Z,8Z,11Z,14Z)-eicosatetraenoate + reduced [NADPH--hemoprotein reductase] + O2 => 19-hydroxy-(5Z,8Z,11Z,14Z)-eicosatetraenoate + oxidized [NADPH--hemoprotein reductase] + H2O + H(+) [RHEA:39759]
  (5Z,8Z,11Z,14Z,17Z)-eicosapentaenoate + reduced [NADPH--hemoprotein reductase] + O2 => 19-hydroxy-(5Z,8Z,11Z,14Z,17Z)-eicosapentaenoate + oxidized [NADPH--hemoprotein reductase] + H2O + H(+) [RHEA:39787]
  (5Z,8Z,11Z,14Z)-eicosatetraenoate + reduced [NADPH--hemoprotein reductase] + O2 => (8R,9S)-epoxy-(5Z,11Z,14Z)-eicosatrienoate + oxidized [NADPH--hemoprotein reductase] + H2O + H(+) [RHEA:49884]
  (5Z,8Z,11Z,14Z)-eicosatetraenoate + reduced [NADPH--hemoprotein reductase] + O2 => (11R,12S)-epoxy-(5Z,8Z,14Z)-eicosatrienoate + oxidized [NADPH--hemoprotein reductase] + H2O + H(+) [RHEA:49880]
  (5Z,8Z,11Z,14Z)-eicosatetraenoate + reduced [NADPH--hemoprotein reductase] + O2 => (14S,15R)-epoxy-(5Z,8Z,11Z)-eicosatrienoate + oxidized [NADPH--hemoprotein reductase] + H2O + H(+) [RHEA:49856]
  (5Z,8Z,11Z,14Z)-eicosatetraenoate + reduced [NADPH--hemoprotein reductase] + O2 => (14R,15S)-epoxy-(5Z,8Z,11Z)-eicosatrienoate + oxidized [NADPH--hemoprotein reductase] + H2O + H(+) [RHEA:49860]
  (5Z,8Z,11Z,14Z,17Z)-eicosapentaenoate + reduced [NADPH--hemoprotein reductase] + O2 => (17R,18S)-epoxy-(5Z,8Z,11Z,14Z)-eicosatetraenoate + oxidized [NADPH--hemoprotein reductase] + H2O + H(+) [RHEA:39779]
  (4Z,7Z,10Z,13Z,16Z,19Z)-docosahexaenoate + reduced [NADPH--hemoprotein reductase] + O2 => (19S,20R)-epoxy-(4Z,7Z,10Z,13Z,16Z)-docosapentaenoate + oxidized [NADPH--hemoprotein reductase] + H2O + H(+) [RHEA:52124]
  (4Z,7Z,10Z,13Z,16Z,19Z)-docosahexaenoate + reduced [NADPH--hemoprotein reductase] + O2 => (19R,20S)-epoxy-(4Z,7Z,10Z,13Z,16Z)-docosapentaenoate + oxidized [NADPH--hemoprotein reductase] + H2O + H(+) [RHEA:52120]
  all-trans-retinol + reduced [NADPH--hemoprotein reductase] + O2 => all-trans-retinal + oxidized [NADPH--hemoprotein reductase] + 2 H2O + H(+) [RHEA:42092]
  all-trans-retinal + reduced [NADPH--hemoprotein reductase] + O2 => all-trans-retinoate + oxidized [NADPH--hemoprotein reductase] + H2O + 2 H(+) [RHEA:42088]
  (13S)-hydroperoxy-(9Z,11E)-octadecadienoate => 13-oxo-(9Z,11E)-octadecadienoate + H2O [RHEA:48716]
  (12S)-hydroperoxy-(5Z,8Z,10E,14Z)-eicosatetraenoate => 12-oxo-(5Z,8Z,10E,14Z)-eicosatetraenoate + H2O [RHEA:37947]
  (15S)-hydroperoxy-(5Z,8Z,11Z,13E)-eicosatetraenoate => 15-oxo-(5Z,8Z,11Z,13E)-eicosatetraenoate + H2O [RHEA:48636]
  (5S)-hydroperoxy-(6E,8Z,11Z,14Z)-eicosatetraenoate => 5-oxo-(6E,8Z,11Z,14Z)-eicosatetraenoate + H2O [RHEA:48632]
  Cofactors: heme
  Location: Endoplasmic reticulum membrane; Peripheral membrane protein. Mitochondrion inner membrane; Peripheral membrane protein. Microsome membrane; Peripheral membrane protein. Cytoplasm
  Function: A cytochrome P450 monooxygenase involved in the metabolism of various endogenous substrates, including fatty acids, steroid hormones and vitamins. Mechanistically, uses molecular oxygen inserting one oxygen atom into a substrate, and reducing the second into a water molecule, with two electrons provided by NADPH via cytochrome P450 reductase (CPR; NADPH-ferrihemoprotein reductase). Catalyzes the hydroxylation of carbon-hydrogen bonds. Exhibits high catalytic activity for the formation of hydroxyestrogens from estrone (E1) and 17beta-estradiol (E2), namely 2-hydroxy E1 and E2, as well as D-ring hydroxylated E1 and E2 at the C15alpha and C16alpha positions. Displays different regioselectivities for polyunsaturated fatty acids (PUFA) hydroxylation. Catalyzes the epoxidation of double bonds of certain PUFA. Converts arachidonic acid toward epoxyeicosatrienoic acid (EET) regioisomers, 8,9-, 11,12-, and 14,15-EET, that function as lipid mediators in the vascular system. Displays an absolute stereoselectivity in the epoxidation of eicosapentaenoic acid (EPA) producing the 17(R),18(S) enantiomer. May play an important role in all-trans retinoic acid biosynthesis in extrahepatic tissues. Catalyzes two successive oxidative transformation of all-trans retinol to all-trans retinal and then to the active form all-trans retinoic acid. May also participate in eicosanoids metabolism by converting hydroperoxide species into oxo metabolites (lipoxygenase-like reaction, NADPH-independent).
  Evidence for the pathway: by similarity
Member: Cytochrome P450 1A2, gene CYP1A2, UniProt P56592, EC 1.14.14.1, 4.2.1.152
  an organic molecule + reduced [NADPH--hemoprotein reductase] + O2 => an alcohol + oxidized [NADPH--hemoprotein reductase] + H2O + H(+) [RHEA:17149]
  17beta-estradiol + reduced [NADPH--hemoprotein reductase] + O2 => 2-hydroxy-17beta-estradiol + oxidized [NADPH--hemoprotein reductase] + H2O + H(+) [RHEA:47212]
  17beta-estradiol + reduced [NADPH--hemoprotein reductase] + O2 => 4-hydroxy-17beta-estradiol + oxidized [NADPH--hemoprotein reductase] + H2O + H(+) [RHEA:47280]
  estrone + reduced [NADPH--hemoprotein reductase] + O2 => 2-hydroxyestrone + oxidized [NADPH--hemoprotein reductase] + H2O + H(+) [RHEA:47208]
  estrone + reduced [NADPH--hemoprotein reductase] + O2 => 4-hydroxyestrone + oxidized [NADPH--hemoprotein reductase] + H2O + H(+) [RHEA:47292]
  cholesterol + reduced [NADPH--hemoprotein reductase] + O2 => 25-hydroxycholesterol + oxidized [NADPH--hemoprotein reductase] + H2O + H(+) [RHEA:50256]
  all-trans-retinol + reduced [NADPH--hemoprotein reductase] + O2 => all-trans-retinal + oxidized [NADPH--hemoprotein reductase] + 2 H2O + H(+) [RHEA:42092]
  all-trans-retinal + reduced [NADPH--hemoprotein reductase] + O2 => all-trans-retinoate + oxidized [NADPH--hemoprotein reductase] + H2O + 2 H(+) [RHEA:42088]
  (5Z,8Z,11Z,14Z)-eicosatetraenoate + reduced [NADPH--hemoprotein reductase] + O2 => (14R,15S)-epoxy-(5Z,8Z,11Z)-eicosatrienoate + oxidized [NADPH--hemoprotein reductase] + H2O + H(+) [RHEA:49860]
  (5Z,8Z,11Z,14Z)-eicosatetraenoate + reduced [NADPH--hemoprotein reductase] + O2 => (14S,15R)-epoxy-(5Z,8Z,11Z)-eicosatrienoate + oxidized [NADPH--hemoprotein reductase] + H2O + H(+) [RHEA:49856]
  (5Z,8Z,11Z,14Z,17Z)-eicosapentaenoate + reduced [NADPH--hemoprotein reductase] + O2 => (17R,18S)-epoxy-(5Z,8Z,11Z,14Z)-eicosatetraenoate + oxidized [NADPH--hemoprotein reductase] + H2O + H(+) [RHEA:39779]
  (4Z,7Z,10Z,13Z,16Z,19Z)-docosahexaenoate + reduced [NADPH--hemoprotein reductase] + O2 => (19R,20S)-epoxy-(4Z,7Z,10Z,13Z,16Z)-docosapentaenoate + oxidized [NADPH--hemoprotein reductase] + H2O + H(+) [RHEA:52120]
  (5S)-hydroperoxy-(6E,8Z,11Z,14Z)-eicosatetraenoate => 5-oxo-(6E,8Z,11Z,14Z)-eicosatetraenoate + H2O [RHEA:48632]
  (12S)-hydroperoxy-(5Z,8Z,10E,14Z)-eicosatetraenoate => 12-oxo-(5Z,8Z,10E,14Z)-eicosatetraenoate + H2O [RHEA:37947]
  (15S)-hydroperoxy-(5Z,8Z,11Z,13E)-eicosatetraenoate => 15-oxo-(5Z,8Z,11Z,13E)-eicosatetraenoate + H2O [RHEA:48636]
  (13S)-hydroperoxy-(9Z,11E)-octadecadienoate => 13-oxo-(9Z,11E)-octadecadienoate + H2O [RHEA:48716]
  (5Z,8Z,11Z,14Z)-eicosatetraenoate + reduced [NADPH--hemoprotein reductase] + O2 => 13-hydroxy-(5Z,8Z,11Z,14Z)-eicosatetraenoate + oxidized [NADPH--hemoprotein reductase] + H2O + H(+) [RHEA:52292]
  (5Z,8Z,11Z,14Z)-eicosatetraenoate + reduced [NADPH--hemoprotein reductase] + O2 => 19-hydroxy-(5Z,8Z,11Z,14Z)-eicosatetraenoate + oxidized [NADPH--hemoprotein reductase] + H2O + H(+) [RHEA:39759]
  (9Z,12Z)-octadecadienoate + reduced [NADPH--hemoprotein reductase] + O2 => 11-hydroxy-(9Z,12Z)-octadecadienoate + oxidized [NADPH--hemoprotein reductase] + H2O + H(+) [RHEA:52284]
  Cofactors: heme
  Location: Endoplasmic reticulum membrane; Peripheral membrane protein. Microsome membrane; Peripheral membrane protein
  Evidence for the pathway: by similarity
